Pathway figure: SDG2 regulates Arabidopsis inflorescence architecture through SWR1-ERECTA signaling pathway
Paper: SDG2 regulates Arabidopsis inflorescence architecture through SWR1-ERECTA signaling pathway. Liping Liu, et al. iScience. 2021 Nov 19;24(11):103236. PMC8551540, F11

Caption: SDG2 is involved in SWR1-ER signaling pathway in regulating inflorescence architectureA diagram showing that SDG2 is involved in SWR1-ER signaling pathway in regulating inflorescence architecture by activating the auxin signaling pathways. Red arrows indicate the activation relationships revealed by this study. Solid lines indicate direct binding, and dashed lines indicate indirect relationships.
